NR2F6 (Homo sapiens): relations recorded in Comparative Toxicogenomics Database
This database curates links between chemicals and genes. Its gene-to-gene pairs are inferred by rule, often only because both genes are linked to the same chemical, so the cited papers may not show a direct effect.

NR2F6 has its expression controlled by ESR2 [PMID 19059307].
NR2F6 is affected by 17beta-estradiol [PMID 31646340, 32145629]; 4,4'-sulfonyldiphenol [PMID 31601247]; 4-hydroxynon-2-enal [PMID 12419474]; Arsenic Trioxide [PMID 20458559]; Enterolactone [PMID 19167446]; FR900359 [PMID 37730182]; N(alpha)-methyl-L-tryptophan [PMID 31054353]; aflatoxin B1 [PMID 20106945]; aristolochic acid A [PMID 33212167]; arsenite(3-) [PMID 31646340]; benzo[a]pyrene [PMID 20127859, 21839799, 22228805, 27195522, 30157460, 32234424]; benzo[a]pyrene diol epoxide I [PMID 19150397]; benzo[e]pyrene [PMID 30157460]; bisphenol A [PMID 26063408, 32145629, 32156529, 33221593, 33670352]; butanal [PMID 26079696]; cadmium atom [PMID 31646340]; caffeine [PMID 35688186]; carbamazepine [PMID 24752500]; copper(II) sulfate [PMID 19549813]; coumestrol [PMID 19167446]; cyclosporin A [PMID 20106945]; diclofenac [PMID 24752500]; fulvestrant [PMID 31646340]; hydrogen peroxide [PMID 12419474]; methapyrilene [PMID 30157460].
NR2F6 is affected by nickel sulfate [PMID 16780908]; paracetamol [PMID 21420995, 29067470]; raloxifene hydrochloride [PMID 14699072, 19059307]; sodium arsenite [PMID 12016162, 12760830]; tamoxifen [PMID 19059307]; temozolomide [PMID 31758290]; tert-butyl hydroperoxide [PMID 12419474, 15336504]; urethane [PMID 28818685].